Organism: Homo sapiens
Source: scConnect, family

Members (6):
- SLC24A1, SLC24A2, SLC24A3, SLC24A4, SLC24A5, SLC8B1

Category: SLC24 family of sodium/potassium/calcium exchangers